Organism: Homo sapiens

Subunits:
Actin-like protein 6A (ACTL6A, UniProt O96019). Involved in transcriptional activation and repression of select genes by chromatin remodeling (alteration of DNA-nucleosome topology). Required for maximal ATPase activity of SMARCA4/BRG1/BAF190A and for association of the SMARCA4/BRG1/BAF190A containing remodeling complex BAF with chromatin/nuclear matrix. Belongs to the neural progenitors-specific chromatin remodeling complex (npBAF complex) and is required for the proliferation of neural progenitors. During neural development a switch from a stem/progenitor to a post-mitotic chromatin remodeling mechanism occurs as neurons exit the cell cycle and become committed to their adult state. The transition from proliferating neural stem/progenitor cells to post-mitotic neurons requires a switch in subunit composition of the npBAF and nBAF complexes. As neural progenitors exit mitosis and differentiate into neurons, npBAF complexes which contain ACTL6A/BAF53A and PHF10/BAF45A, are exchanged for homologous alternative ACTL6B/BAF53B and DPF1/BAF45B or DPF3/BAF45C subunits in neuron-specific complexes (nBAF). The npBAF complex is essential for the self-renewal/proliferative capacity of the multipotent neural stem cells. The nBAF complex along with CREST plays a role regulating the activity of genes essential for dendrite growth (By similarity). Component of the NuA4 histone acetyltransferase (HAT) complex which is involved in transcriptional activation of select genes principally by acetylation of nucleosomal histones H4 and H2A. This modification may both alter nucleosome - DNA interactions and promote interaction of the modified histones with other proteins which positively regulate transcription. This complex may be required for the activation of transcriptional programs associated with oncogene and proto-oncogene mediated growth induction, tumor suppressor mediated growth arrest and replicative senescence, apoptosis, and DNA repair. NuA4 may also play a direct role in DNA repair when recruited to sites of DNA damage. Putative core component of the chromatin remodeling INO80 complex which is involved in transcriptional regulation, DNA replication and probably DNA repair.
RuvB-like 1 (RUVBL1, UniProt Q9Y265), EC 3.6.4.12. Possesses single-stranded DNA-stimulated ATPase and ATP-dependent DNA helicase (3' to 5') activity; hexamerization is thought to be critical for ATP hydrolysis and adjacent subunits in the ring-like structure contribute to the ATPase activity. Component of the NuA4 histone acetyltransferase complex which is involved in transcriptional activation of select genes principally by acetylation of nucleosomal histones H4 and H2A. This modification may both alter nucleosome - DNA interactions and promote interaction of the modified histones with other proteins which positively regulate transcription. This complex may be required for the activation of transcriptional programs associated with oncogene and proto-oncogene mediated growth induction, tumor suppressor mediated growth arrest and replicative senescence, apoptosis, and DNA repair. The NuA4 complex ATPase and helicase activities seem to be, at least in part, contributed by the association of RUVBL1 and RUVBL2 with EP400. NuA4 may also play a direct role in DNA repair when recruited to sites of DNA damage. Proposed core component of the chromatin remodeling INO80 complex which is involved in transcriptional regulation, DNA replication and probably DNA repair. Plays an essential role in oncogenic transformation by MYC and also modulates transcriptional activation by the LEF1/TCF1-CTNNB1 complex. Essential for cell proliferation. May be able to bind plasminogen at cell surface and enhance plasminogen activation.
RuvB-like 2 (RUVBL2, UniProt Q9Y230), EC 3.6.4.12. Possesses single-stranded DNA-stimulated ATPase and ATP-dependent DNA helicase (5' to 3') activity; hexamerization is thought to be critical for ATP hydrolysis and adjacent subunits in the ring-like structure contribute to the ATPase activity. Component of the NuA4 histone acetyltransferase complex which is involved in transcriptional activation of select genes principally by acetylation of nucleosomal histones H4 and H2A. This modification may both alter nucleosome - DNA interactions and promote interaction of the modified histones with other proteins which positively regulate transcription. This complex may be required for the activation of transcriptional programs associated with oncogene and proto-oncogene mediated growth induction, tumor suppressor mediated growth arrest and replicative senescence, apoptosis, and DNA repair. The NuA4 complex ATPase and helicase activities seem to be, at least in part, contributed by the association of RUVBL1 and RUVBL2 with EP400. NuA4 may also play a direct role in DNA repair when recruited to sites of DNA damage. Proposed core component of the chromatin remodeling INO80 complex which is involved in transcriptional regulation, DNA replication and probably DNA repair. Plays an essential role in oncogenic transformation by MYC and also modulates transcriptional activation by the LEF1/TCF1-CTNNB1 complex. May also inhibit the transcriptional activity of ATF2.

Enzyme or complex: TIP49-TIP48-BAF53 complex